Working model
SEL1L-HRD1 ER-associated degradation facilitates prohormone convertase 2 maturation and glucagon production in islet α cells. Wenzhen Zhu, et al. Nat Commun. 2026;17(NA). PMC13057016, F7

a SEL1L-HRD1 ERAD is a critical ER protein quality control pathway in α cells, targeting misfolded and/or aggregated pro-prohormone convertase 2 (proPC2) and aberrantly cleaved proPC2* molecules for proteasomal degradation. SEL1L-HRD1 ERAD function is essential to allow for packaging of properly folded proPC2 and proglucagon into secretory granules, where proPC2 is then activated into the functional PC2 enzyme that cleaves proglucagon into glucagon - thus promoting α cell function. b Defective SEL1L-HRD1 ERAD function in α cells leads to aggregation of proPC2 and aberrantly cleaved proPC2*, limiting the packaging of activation-competent proPC2 into secretory granules and thus limiting the production of mature glucagon

Candidate Homo sapiens genes, from OCR of the figure and alias matching: SCG5, KRT6B, KRT17, PCSK2, PKD2, CBX4, ACE2
